EC 3.4.22.62: caspase-9 (BRENDA) (part 2 of 6)
Reaction: strict requirement for an Asp residue at position P1 and with a marked preference for His at position P2. It has a preferred cleavage sequence of Leu-Gly-His-Asp-/-Xaa

Substrates and products:
- LEHD is the optimal tetrapeptide recognition motif; Homo sapiens [Garcia-Calvo 1999]
- apoptosome formation and caspase-9 activation under oxidative stress, oxidative modification of caspase-9 mediates interaction with APAF-1 and promotes its auto-cleavage and activation; Homo sapiens [Zuo 2009]
- as a cleaved dimer, the L2 loop from one half of the dimer is able to interact with the L2' loop from the other half in the presence of substrate, similarly to other caspases. In this state, the protein is catalytically competent to process substrate. Like other caspases, caspase-9 recognizes its substrates and cleaves after specific aspartic acid residues; Homo sapiens [Huber 2012a]
- caspase-9 cleaves the the LEHD sequence; Homo sapiens [Wu 2011]
- catalytic Cys299 residue with a His249 involved in catalysis; Larimichthys crocea [Mu 2010]
- ligand-independent caspase-9-dependent spontaneous apoptosis triggered by knockdown of the cellular-FLICE inhibitory protein (c-FLIP) using small interfering RNA (siRNA); Homo sapiens [Day 2008]
- no activity with acetyl-Asp-Glu-Val-Asp-p-nitroanilide and acetyl-Val-Asp-Val-Ala-Asp-p-nitroanilide; Cricetulus griseus [Yun 2007]
- the preferred cleavage sequence is LEHD-/-; Homo sapiens [Thornberry 1997]
- Ac-LEDH-4-nitroanilide + H2O -> Ac-LEDH + 4-nitroaniline; Larimichthys crocea [Mu 2010]
- acetyl-Asp-Glu-Val-Asp-p-nitroanilide + H2O -> acetyl-Asp-Glu-Val-Asp + p-nitroaniline (i.e. Ac-DEVD-pNA, caspase-9/-3 activation in differentiated cells can be prevented by protein kinase C (PKC) and the mitogen activated protein kinase (MEK) signaling pathways); Homo sapiens [Yiang 2008]
- acetyl-DEVD-7-amido-4-methylcoumarin + H2O -> acetyl-DEVD + 7-amino-4-methylcoumarin; Homo sapiens [Allan 2003]
- acetyl-DEVD-7-amido-4-trifluoromethylcoumarin + H2O -> acetyl-DEVD + 7-amino-4-trifluoromethylcoumarin (activation of caspase-3 by caspase-9 indirectly measured by caspase-3 assay); Rattus norvegicus [Mondragon 2008]
- acetyl-DEVD-7-amido-4-trifluoromethylcoumarin + H2O -> acetyl-DEVD + 7-amino-4-trifluoromethylcoumarin (apoptosome inhibitors analyzed, caspase-9 activity indirectly measured by caspase-3 assay); Homo sapiens [Mondragon 2008]
- acetyl-Ile-Glu-Thr-Asp-p-nitroanilide + H2O -> acetyl-Ile-Glu-Thr-Asp + p-nitroaniline (13% of the activity with acetyl-Leu-Glu-His-Asp-p-nitroanilide); Cricetulus griseus [Yun 2007]
- acetyl-LEHD-7-amido-4-trifluoromethyl coumarin + H2O -> acetyl-LEHD + 7-amino-4-trifluoromethyl coumarin; Homo sapiens [Yin 2006, Sadhukhan 2006]
- acetyl-LEHD-7-amido-4-trifluoromethyl coumarin + H2O -> acetyl-LEHD + 7-amino-4-trifluoromethyl coumarin (activity of caspase-9 determined after treatment of cells with 10 mg/ml recombinant Vibrio vulnificus cytolysin (rVVC) for 0.5, 1, 2, 3 and 4 h); Homo sapiens [Zhao 2009]
- acetyl-LEHD-7-amido-4-trifluoromethylcoumarin + H2O -> acetyl-LEHD + 7-amino-4-trifluoromethylcoumarin; Homo sapiens [Yin 2006, Sadhukhan 2006]
- acetyl-LEHD-7-amido-4-trifluoromethylcoumarin + H2O -> acetyl-LEHD + 7-amino-4-trifluoromethylcoumarin (i.e. Ac-Leu-Glu-His-Asp-MCA, fluorescence assay, 50 microg cell lysate incubated with 5 microl of 1 mM substrate); Homo sapiens [Yasuda 2009]
- acetyl-Leu-Glu-His-Asp-p-nitroanilide + H2O -> acetyl-Leu-Glu-His-Asp + p-nitroaniline; Cricetulus griseus [Yun 2007]
- acetyl-Leu-Glu-His-Asp-p-nitroanilide + H2O -> acetyl-Leu-Glu-His-Asp + p-nitroaniline (i.e. Ac-LEHD-pNA, caspase-9 activity assay); Mus musculus [McDonnell 2008]
- acetyl-Leu-Glu-His-Asp-p-nitroanilide + H2O -> acetyl-Leu-Glu-His-Asp + p-nitroaniline (i.e. Ac-LEHD-pNA, caspase-9/-3 activation in differentiated cells can be prevented by protein kinase C (PKC) and the mitogen activated protein kinase (MEK) signaling pathways); Homo sapiens [Yiang 2008]
- acetyl-Leu-Glu-His-Asp-p-nitroanilide + H2O -> acetyl-Leu-Glu-His-Asp + p-nitroaniline (i.e. LEHD-pNA, caspase-9 activity determined, anti-apoptotic cell survival function of cadmium); Homo sapiens [Mukherjee 2009]
- acetyl-Trp-Glu-His-Asp-p-nitroanilide + H2O -> acetyl-Trp-Glu-His-Asp + p-nitroaniline (49% of the activity with acetyl-Leu-Glu-His-Asp-p-nitroanilide); Cricetulus griseus [Yun 2007]
- acetyl-Val-Glu-Ile-Asp-p-nitroanilide + H2O -> acetyl-Val-Glu-Ile-Asp + p-nitroaniline (19% of the activity with acetyl-Leu-Glu-His-Asp-p-nitroanilide); Cricetulus griseus [Yun 2007]
- acetyl-VEHD-7-amido-4-methylcoumarin + H2O -> ?; Homo sapiens [Garcia-Calvo 1999]
- benzyloxycarbonyl-Leu-Glu-His-Asp-7-amido-4-trifluoromethylcoumarin + H2O -> ?; Mus musculus [Oberholzer 2006]
- benzyloxycarbonyl-Leu-Glu-His-Asp-7-amino-4-trifluoromethylcoumarin + H2O -> ?; Mus musculus [Oberholzer 2006]
- IETD-7-amido-4-trifluoromethylcoumarin + H2O -> IETD + 7-amino-4-trifluoromethylcoumarin; Homo sapiens [Rodriguez 1999]
- inactive Bid + H2O -> active tBid + ? (cleavage at amino acid 59. Substrate mutants BidD98A and BidD75A are cleaved by caspase-9, mutant BidD59A is not cleaved); Mus musculus [Brentnall 2013]
- L-histidine decarboxylase precursor + H2O -> ?; Mus musculus, Mus musculus BDF1 [Furuta 2007]
- LEDH-4-nitroanilide + H2O -> LEDH + 4-nitroaniline; Homo sapiens [Jeong 2011]
- LEHD-7-amido-4-methylcoumarin + H2O -> LEHD + 7-amino-4-methylcoumarin; Homo sapiens [Kasili 2004, Huber 2012b]
- N-acetyl-LEHD-4-trifluoromethylcoumarin 7-amide + H2O -> N-acetyl-LEHD + 7-amino-4-trifluoromethylcoumarin; Homo sapiens [Wu 2011]
- N-acetyl-Leu-Glu-His-Asp-7-amido-4-fluorocoumarin + H2O -> N-acetyl-Leu-Glu-His-Asp + 7-amino-4-fluorocoumarin; Homo sapiens [Huber 2012a]
- poly(ADP-ribose) polymerase + H2O -> ?; Homo sapiens [Duan H.; Orth K.; Chinnaiyan A.M.; Poirier G.G.; Froelich C.J.; He W.W.; Dixit V.M. 1996]
- pro-caspase-2L + H2O -> caspase-2L + ? (mechanisms of apoptotic pathways controlling fragmentation of unfertilized ovulated oocyte, caspase-9, caspase-3 and caspase-2L (long isoform) transcripts and proteins present in oocytes during ealy stages of meiosis, zymogen and cleaved forms); Mus musculus [Arnault 2008]
- pro-caspase-3 + H2O -> ? (increased activity of caspase-9 to 407% and of caspase-3 to 540% after cell treatment with atorvastatin); Rattus norvegicus, Rattus norvegicus Wistar [Aprigliano 2008]
- pro-caspase-3 + H2O -> caspase-3 + ?; Homo sapiens [Rodriguez 1999, Srinivasula 1998]
- pro-caspase-3 + H2O -> caspase-3 + ? (activation of caspase-3 by caspase-9 indirectly measured by caspase-3 assay); Rattus norvegicus [Mondragon 2008]
- pro-caspase-3 + H2O -> caspase-3 + ? (apoptosome inhibitors analyzed, caspase-9 activity indirectly measured by caspase-3 assay); Homo sapiens [Mondragon 2008]
- pro-caspase-3 + H2O -> caspase-3 + ? (gradual increase in caspase-3 activities in cells treated with recombinant Vibrio vulnificus cytolysin (rVVC) during 0.5-3 h incubation and a slight decrease after incubation for 4 h); Homo sapiens [Zhao 2009]
- pro-caspase-7 + H2O -> caspase-7 + ?; Homo sapiens [Rodriguez 1999]
- the preferred cleavage sequence is LEHD-/-; products: (not stated); Homo sapiens [Chang 2000]

Metals and ions:
- Cd2+ (anti-apoptotic cell survival function of cadmium, cadmium inhibits apoptosis induced by benzo[a]pyrene-7,8-diol-9,10-epoxide (BPDE) at non-cytotoxic concentrations, cadmium chloride pre-treatment of cells significantly inhibits caspase-9 activation in a dose dependent manner, 40% and 52% inhibition at 10 and 20 microM cadmium chloride, respectively); Homo sapiens [Mukherjee 2009]
- Cd2+ (induces activation of caspase-9, decreases expression of the inactive form pro-caspase-9); Mus musculus [Kim 2009]
- Cd2+ (slight activation); Homo sapiens [Huber 2012b]
- Co2+ (slight activation); Homo sapiens [Huber 2012b]
- NaF (NaF-induced apoptosis of osteoblasts); Rattus norvegicus [Yan 2008]
- Pb2+ (slight activation); Homo sapiens [Huber 2012b]

Activators (+):
- activation dynamics of caspase 9; Homo sapiens [Wu 2011]
- activation of caspase-9 1 h after treatment with a combination of 8-methoxypsoralen and ultraviolet-A radiation; Homo sapiens [Martelli 2004]
- activation of caspase-9 requires mitochondrial release of cytochrome c to the cytoplasm during apoptosis; Homo sapiens [Li 2011]
- activation of caspase-9 via proteolytic cleavage. Design and synthesis of azapeptide activators of apoptosis mediated by caspase-9 in cancer cells, a set of azapeptides was designed based on the Ala-Val-Pro-Ile peptide (derived from second mitochondria-derived activator of caspase, Smac, protein) to activate caspase-9 and induce apoptosis in breast cancer cells. overview; Homo sapiens [Bourguet 2014]
- atorvastatin induces apoptosis in vitro, dose dependent effect, first detectable after 20 h, increased activity of caspase-9 to 407% and of caspase-3 to 540% after treatment with atorvastatin and/or mevalonic acid (125 microM), with and without the kinase-activator U0126 (10 microM); Rattus norvegicus [Aprigliano 2008]
- benzene, tendency to increase caspase-9 expression after 12 days of oral benzene treatment to p53KO mice; Mus musculus [Yi 2009]
- caspase-9 is activated on the apoptosome complex. Through its higher affinity, procaspase-9 displaces processed caspase-9 from the apoptosome, thereby closing the proteolytic timer cycle. Dimerisation of caspase-9 results in rapid autocatalytic cleavage, yielding caspase-9 (p35/p12); Homo sapiens [Wuerstle 2012]
- the uncleaved monomeric zymogen of caspase-9 has very low activity, which is increased upon dimerization. In dimeric caspase-9 cleavage at a specific aspartate residue in the intersubuint linker between the large and small subunits is required for caspase-9 to attain increased activity. Full enzymatic activity is achieved only upon interaction with the apoptosome, a multicomponent, heptameric caspase-9 activating platform; Homo sapiens [Huber 2012b]
- the zymogen caspase-9 has very low activity as a monomer. Activity increases upon dimerization and increases even more profoundly upon interaction with the apoptosome, a heptameric complex formed from association of Apaf-1 and cytochrome c in an ATP-dependent process. Caspase-9 does not require intersubunit cleavage for activation; Homo sapiens [Huber 2012a]
- treatment of HL-60 cells with 1 microM benzo[a]pyrene-7,8-diol-9,10-epoxide (BPDE) elicits induction of caspase-9 activity; Homo sapiens [Mukherjee 2009]
- treatment with the NSAID FR122047 promotes apoptosis and caspase activation in MCF-7 cells; Homo sapiens [Jeong 2011]
- (2S)-1-([2-[(2S)-2-aminopropanoyl]-1-(prop-2-en-1-yl)hydrazinyl]carbonyl)-N-(diphenylmethyl)pyrrolidine-2-carboxamide (non-preferred name); Homo sapiens [Bourguet 2014]
- (2S)-1-([2-[(2S)-2-aminopropanoyl]-1-(prop-2-yn-1-yl)hydrazinyl]carbonyl)-N-(diphenylmethyl)pyrrolidine-2-carboxamide (non-preferred name); Homo sapiens [Bourguet 2014]
- (2S)-1-([2-[(2S)-2-aminopropanoyl]-1-benzylhydrazinyl]carbonyl)-N-(diphenylmethyl)pyrrolidine-2-carboxamide (non-preferred name); Homo sapiens [Bourguet 2014]
- (2S)-1-([2-[(2S)-2-aminopropanoyl]-1-methylhydrazinyl]carbonyl)-N-(diphenylmethyl)pyrrolidine-2-carboxamide (non-preferred name); Homo sapiens [Bourguet 2014]
- (2S)-1-([2-[(2S)-2-aminopropanoyl]hydrazinyl]carbonyl)-N-(diphenylmethyl)pyrrolidine-2-carboxamide (non-preferred name); Homo sapiens [Bourguet 2014]
- adenosine (extracellular adenosine induces apoptosis by activating caspase-9 and caspase-3 in association with mitochondrial damage via A2a adenosine receptors, induction dose-dependent (1-20 mM) and time-dependent (24-72 h)); Homo sapiens [Yasuda 2009]
- APAF-1 (caspase-9 and Apaf-1 bind to each other via their respective NH2-terminal CED-3 homologous domains in the presence of cytochrome c and dATP, an event that leads to caspase-9 activation); Homo sapiens [Li 1997]
- APAF-1 (caspase-9, Bcl-Xl and Apaf-1 form a ternary complex. Caspase-9 likely represents a direct downstream target of Agaf-1 and its activation appears critical for the propagation of death signals); Homo sapiens [Pan 1998]
- APAF-1 (interaction with APAF-1 promotes auto-cleavage and activation of caspase-9); Homo sapiens [Zuo 2009]
- APAF-1 (proteolytic activity of caspase-9 in a complex with APAF-1 is several orders of magnitude higher than that of the free enzyme. Thus, this complex functions as a holoenzyme in which caspase-9 is the catalytic subunit and APAF-1 its allosteric regulator); Homo sapiens [Rodriguez 1999]
- apoptosome (activates caspase-9 by dimerization); Homo sapiens [Pop 2006]
- cordycepin (i.e. 3'-deoxyadenosine, cells treated with 100 mM and 1 mM for 24 h, expression of caspase-9, Western blot analysis); Mus musculus [Jen 2009]
- NO (NO generated during hypoxia leads to activation of caspase-9 and results in initiation of caspase-cascade-dependent hypoxic neuronal death); Sus scrofa [Mishra 2006]
- staurosporine (initiates apoptosis, 25% of the cells are apoptotic in staurosporine-treated cultures, 1 microM for 4 h, used as a positive control for caspase-9 activation in C2C12 cells, mitochondrial changes in apoptotic but not in differentiating cells); Mus musculus [Murray 2008]

Inhibitors (-):
- DYRK1A-dependent phosphorylation of Thr125 blocked by the kinase inhibitor harmine; Homo sapiens [Seifert 2008]
- activation of caspase-9 by Cd2+ is inhibited by treatment with the herbal drug Hwanggunchungyitang (HGCYT) in a dose-dependent manner, pretreatement of cells with 0.01-1 mg/ml inhibitor for 1 h, treatment with 10 microM Cd2+ for 24 h; Mus musculus [Kim 2009]
- atorvastatin-mediated apoptosis of hepatic stellate cells (HSCs) can be bocked by co-treatment with mevalonic acid and U0126, an activator of the extracellular signal-regulated protein kinase (ERK1/2); Rattus norvegicus [Aprigliano 2008]
- caspase-3 can bind to the nucleotide binding domain of Apaf-1 on the apoptosome backbone. Binding eliminates the close association of caspase-9 with the nucleotide binding domain of Apaf-1, resulting in its inactivation; Homo sapiens [Wuerstle 2012]
- caspase-9/-3 activation in differentiated cells, inhibited by protein kinase C (PKC) and the mitogen activated protein kinase (MEK) signaling pathways; Homo sapiens [Yiang 2008]
- development, design and synthesis, of three types of stabilized peptides derived from the alpha5 helix of inhibitor XIAP-BIR3, using incorporation of amino-isobutyric acid, the avian pancreatic polypeptide-scaffold or aliphatic staples, overview. The stabilized peptides are helical in solution and achieve good inhibition, indicating that this allosteric site at the caspase-9 dimerization interface is regulatable with low-molecular weight synthetic ligands and is thus a druggable site. Other caspases, which are not regulated by dimerization, are not inactivated by these peptides; Homo sapiens [Huber 2012a]
- inhibition of caspase-9 enhances the viability of the CHO cells in both batch and fed-batch suspension cultures; Cricetulus griseus [Yun 2007]
- no inhibition by Co2+, PB2+, and Cd2+; Homo sapiens [Huber 2012b]
- rituximab-induced apoptosis involved in the activation of caspase-9 can be blocked by Bcl-xL overexpression; Homo sapiens [Eeva 2009]
- the protein kinase DYRK1A is a negative regulator of the intrinsic apoptotic pathway in the developing retina by phosphorylating caspase-9 on the inhibitory threonine residue 125 to prevent activation; Mus musculus [Laguna 2008]
- (3S,6S,10aS)-6-(L-alanylamino)-N-(diphenylmethyl)-5-oxodecahydropyrrolo[1,2-a]azocine-3-carboxamide; Homo sapiens [Bourguet 2014]
- (3S,6S,8aS)-6-(L-alanylamino)-N-(diphenylmethyl)-5-oxooctahydroindolizine-3-carboxamide; Homo sapiens [Bourguet 2014]
- (3S,6S,9aS)-6-(L-alanylamino)-N-(diphenylmethyl)-5-oxooctahydro-1H-pyrrolo[1,2-a]azepine-3-carboxamide; Homo sapiens [Bourguet 2014]
- acetyl-AEVD-CHO; Homo sapiens [Garcia-Calvo 1998]
- acetyl-DEVD-CHO; Homo sapiens [Garcia-Calvo 1998]
- acetyl-DVAD fluoromethyl ketone prediction of the tertiary structure of a caspase-9/inhibitor complex; Homo sapiens [Chou 2000]
- acetyl-IETD-CHO; Homo sapiens [Garcia-Calvo 1998]
- acetyl-WEHD-CHO; Homo sapiens [Garcia-Calvo 1998]
- acetyl-YVAD-CHO; Homo sapiens [Garcia-Calvo 1998]
- ATP (enzyme activity is inhibited in both normoxic and hypoxic groups. The IC50 increases 5fold following hypoxia, suggesting a hypoxia-induced modification of the ATP binding site. 70% inhibition by 1 mM); Sus scrofa [Mishra 2004]
- benzyloxycarbonyl-Ile-Glu-Thr-Asp-fluoromethylketone; Cricetulus griseus [Yun 2007]
- benzyloxycarbonyl-LEHD-fluoromethylketone; Mus musculus [Oberholzer 2006]
- benzyloxycarbonyl-LEHD-fluoromethylketone (cell transfection with siRNA against the cellular-FLICE inhibitory protein (c-FLIP) followed by the addition of the caspase-9 inhibitor benzyloxycarbonyl-Leu-Glu-His-Asp-fluoromethylketone protects the cells from spontaneous apoptosis, indicates that c-FLIP siRNA-triggered apoptosis occurrs by a caspase-9-dependent process, inhibitor concentration of 20 microM for 48 h, apoptosis determined by counting fragmented nuclei using fluorescent dyes, caspase-9 activation shown by Western blot); Homo sapiens [Day 2008]
- benzyloxycarbonyl-LEHD-fluoromethylketone (i.e. z-LEHD-FMK, inhibitor effect on apoptosis induced by high linear energy transfer (LET) radiation, induction of apoptosis investigated at 48 h after 10 day irradiation in the presence of 2-100 microM inhibitor concentration, caspase-9 inhibitor suppresses caspase-3 activation and apoptosis induction by radiation to a greater extent than caspase-8 inhibitor); Homo sapiens [Yamakawa 2008]
- benzyloxycarbonyl-LEHD-fluoromethylketone (i.e. z-LEHD-FMK, specific caspase-9 inhibitor, concentration of 50 microM, inhibitor effect on isorhamnetin-induced apoptosis, cells exposed to DMSO or 40 microM isorhamnetin for 48 h); Mus musculus [Lee 2008]
- benzyloxycarbonyl-Leu-Glu-His-Asp-fluoromethylketone; Mus musculus, Cricetulus griseus [Furuta 2007, Yun 2007]
- benzyloxycarbonyl-Leu-Glu-His-Asp-fluoromethylketone (i.e. z-LEHD-FMK, inhibitor concentration 100 microM); Homo sapiens [Conte da Frota 2008]
- benzyloxycarbonyl-VAD-fluoromethylketone; Homo sapiens [Li 1997, Sadhukhan 2006]
- benzyloxycarbonyl-VAD-fluoromethylketone (i.e. Z-VAD-FMK, in vitro oocyte meiosis and fragmentation analyzed by treatment with concentrations of 50 and 100 microM, transition from metaphase I to metaphase II accelerated in oocytes, comparative treatment with the apoptotic inducer doxorubicin (DXR)); Mus musculus [Arnault 2008]
- benzyloxycarbonyl-VAD-fluoromethylketone (t1/2 at 0.001 mM is 3.9 s); Homo sapiens [Garcia-Calvo 1998]
- benzyloxycarbonyl-VAE-fluoromethylketone; Homo sapiens [Sadhukhan 2006]
- benzyloxycarbonyl-Val-Asp-Val-Ala-Asp-fluoromethylketone; Cricetulus griseus [Yun 2007]
- biotin-Val-Ala-Asp-fluoromethyl ketone (i.e. biotin-VAD-fmk, presence or absence of 50 microM inhibitor, caspase-9 activation analyzed by affinity labelling and immunoblotting); Mus musculus [Murray 2008]
- cadmium (anti-apoptotic cell survival function of cadmium, cadmium inhibits apoptosis induced by benzo[a]pyrene-7,8-diol-9,10-epoxide (BPDE) at non-cytotoxic concentrations, 40% and 52% inhibition at 10 and 20 microM cadmium chloride, respectively); Homo sapiens [Mukherjee 2009]
- caspase-9S (transfection of renal epithelial cells with the dominant-negative inhibitor caspase-9S); Rattus norvegicus [Yi 2006]
- cowpox serpin CrmA (the Ki-value is below 2.3 nM); Homo sapiens [Garcia-Calvo 1998]
- cytochrome c (enzyme activity is inhibited in both normoxic and hypoxic groups. The IC50 increases 1.5fold following hypoxia, suggesting a hypoxia-induced modification of the cytochrome binding site. 70% inhibition by 0.003 mM); Sus scrofa [Mishra 2004]
- L-alanyl-L-valyl-L-prolyl-L-isoleucinamide; Homo sapiens [Bourguet 2014]
- Mn2+ (slight inhibition); Homo sapiens [Huber 2012b]
- N-(2-amino-2-oxoethyl)-1-[2-(2,4-dichlorophenyl)ethyl]-4-(3,3-diphenylpropyl)-N-[2-(2-fluorophenyl)ethyl]-3,7-dioxo-1,4-diazepane-5-carboxamide (5 microM for cell treatment, cells harvested after 24, 48, and 72 h, 51% inhibition of caspase-3 activity in SAOS-2 cells); Homo sapiens [Mondragon 2008]
- N-(2-amino-2-oxoethyl)-1-[2-(2,4-dichlorophenyl)ethyl]-4-(3,3-diphenylpropyl)-N-[2-(2-methoxyphenyl)ethyl]-3,7-dioxo-1,4-diazepane-5-carboxamide (5 microM for cell treatment, cells harvested after 24, 48, and 72 h, 1% inhibition of caspase-3 activity in SAOS-2 cells); Homo sapiens [Mondragon 2008]
- N-(2-amino-2-oxoethyl)-1-[2-(2,4-dichlorophenyl)ethyl]-4-(3,3-diphenylpropyl)-N-[2-(4-fluorophenyl)ethyl]-3,7-dioxo-1,4-diazepane-5-carboxamide (5 microM for cell treatment, cells harvested after 24, 48, and 72, 34% inhibition of caspase-3 activity in SAOS-2 cells); Homo sapiens [Mondragon 2008]
- N-(2-amino-2-oxoethyl)-N-(2-cyclopropylethyl)-1-[2-(2,4-dichlorophenyl)ethyl]-4-(3,3-diphenylpropyl)-3,7-dioxo-1,4-diazepane-5-carboxamide (5 microM for cell treatment, cells harvested after 24, 48, and 72 h, 16% inhibition of caspase-3 activity in SAOS-2 cells); Homo sapiens [Mondragon 2008]
- N-(2-amino-2-oxoethyl)-N-[2-(4-chlorophenyl)ethyl]-1-[2-(2,4-dichlorophenyl)ethyl]-4-(3,3-diphenylpropyl)-3,7-dioxo-1,4-diazepane-5-carboxamide (5 microM for cell treatment, cells harvested after 24, 48, and 72 h, 2% inhibition of caspase-3 activity in SAOS-2 cells); Homo sapiens [Mondragon 2008]
- N-(2-amino-2-oxoethyl)-N-butyl-1-[2-(2,4-dichlorophenyl)ethyl]-4-(3,3-diphenylpropyl)-3,7-dioxo-1,4-diazepane-5-carboxamide (5 microM for cell treatment, cells harvested after 24, 48, and 72 h for caspase activity assay, 45% inhibition of caspase-3 activity in SAOS-2 cells); Homo sapiens [Mondragon 2008]
- N-[2-(acetylamino)ethyl]-N-(2-amino-2-oxoethyl)-1-[2-(2,4-dichlorophenyl)ethyl]-4-(3,3-diphenylpropyl)-3,7-dioxo-1,4-diazepane-5-carboxamide (5 microM for cell treatment, cells harvested after 24, 48, and 72 h, 22% inhibition of caspase-3 activity in SAOS-2 cells); Homo sapiens [Mondragon 2008]
- N-benzyloxycarbonyl-Val-Ala-Asp fluoromethyl ketone (i.e. Z-VAD-FMK, treatment with 100 microM caspase inhibitor in combination with 100 microM cordycepin for 24 h suppresses sub-G1 phase in MA-10 cells); Mus musculus [Jen 2009]
- N-Fmoc-S-2-(2'-octyl)alanine; Homo sapiens [Huber 2012a]
- N-Fmoc-S-2-(2'-pentyl)alanine; Homo sapiens [Huber 2012a]
- NO3- (slight inhibition); Homo sapiens [Huber 2012b]
- Pen-1-XBIR3 (caspase-9 is inhibited by unilateral intravitreal injection of highly specific X-linked inhibitor of apoptosis (IAP) baculoviral IAP repeat 3 (XBIR3) domain linked to the cell transduction peptide penetratin 1 (Pen-1) after ballistic injury); Rattus norvegicus [Blanch 2014]
- PGA-1 (PGA-peptoid 1, inhibitor (peptoid 1) of apoptotic protease activating factor 1 (Apaf-1) coupled to poly-L-glutamic acid (PGA)); Rattus norvegicus [Mondragon 2008]
- PGA-1 (PGA-peptoid conjugate, inhibitor of apoptotic protease activating factor 1 (Apaf-1) coupled to poly-L-glutamic acid (PGA), at concentrations of 50 and 100 microM inhibition of caspase-3 activity, reaches values up to 100% at 50 microM drug after 48 h in HeLa-cells and and after 72 h in SAOS-2 cells); Homo sapiens [Mondragon 2008]
- Q-VD-OPH (i.e. (3S)-5-(2,6-difluorophenoxy)-3-[[(2S)-2-(isoquinoline-3-carbonylamino)-3-methylbutanoyl]amino]-4-oxopentanoic acid, cell treatment with the broad-spectrum caspase inhibitor Q-VD-OPH (concentration 30 microM) prior to induction of differentiation); Mus musculus [Murray 2008]
- RQIKIWFQNRRMKWKKGG-N-[2-(2,4-dichlorophenyl)ethyl]glycyl-N-(3,3-diphenylpropyl)glycyl-N2-[2-(2,4-dichlorophenyl)ethyl]glycinamide (i.e. PEN-1, modified compound with peptide bridge, 5 microM for cell treatment, shows low inhibitory activity of caspase-3); Homo sapiens [Mondragon 2008]
- XIAP (can antagonise caspase-9 activity and stabilises its interaction with the apoptosome. Caspase-3 cleaves XIAP into fragments that retain their inhibitory potential towards caspases-3 or -9, thereby eliminating sterical hindrance that may prevent parallel inhibition of caspases-3 and -9 by XIAP); Homo sapiens [Wuerstle 2012]
- XIAP-BIR3 (a natural caspase-9 inhibitor that binds at the dimer interface keeping the enzyme in an inactive monomeric state, binding to the enzyme involves the alpha5 helix of XIAP-BIR3); Homo sapiens [Huber 2012a]
- Z-IETD-fluoromethylketone (a caspase-8 specific inhibitor, delays the activation of caspase-3 and caspase-9 significantly); Homo sapiens [Wu 2011]
- Z-LEHD-fluoromethylketone (a caspase-9 inhibitor); Homo sapiens [Jeong 2011]
- Z-LEHD-fluoromethylketone (a caspase-9 specific inhibitor, inhibits caspase-9 activation completely); Homo sapiens [Wu 2011]
- Z-VAD-fluoromethylketone (a pan-caspase inhibitor); Homo sapiens [Jeong 2011]
- Zn2+ (mixed-tpe inhibition, kinetics and mechanism of zinc-mediated inhibition of caspase-9, overview. Two distinct zinc-binding sites on caspase-9, the first site, composed of H237, C239, and C287, includes the active site dyad and is primarily responsible for zinc-mediated inhibition. The second binding site at C272 is distal from the active site. EDTA can hinder enzyme inhibition by Zn2+. Zinc-mediated inhibition does not influence the overall structure of caspase-9 monomers. Each wild-type caspase-9 monomer binds two zinc ions. Caspase-9 variants in which the active-site residues are replaced, C287A or H237A, bind just one zinc); Homo sapiens [Huber 2012b]

References:
[Duan H.; Orth K.; Chinnaiyan A.M.; Poirier G.G.; Froelich C.J.; He W.W.; Dixit V.M. 1996] Duan H.; Orth K.; Chinnaiyan A.M.; Poirier G.G.; Froelich C.J.; He W.W.; Dixit V.M. ICE-LAP6, a novel member of the ICE/Ced-3 gene family, is activated by the cytotoxic T cell protease granzyme B (1996), J. Biol. Chem., 271, 16720-16724.
[Allan 2003] Allan, L.A.; Morrice, N.; Brady, S.; Magee, G.; Pathak, S.; Clarke, P.R. Inhibition of caspase-9 through phosphorylation at Thr 125 by ERK MAPK (2003), Nat. Cell Biol., 5, 647-654.
[Chou 2000] Chou, K.C.; Tomasselli, A.G.; Heinrikson, R.L. Prediction of the tertiary structure of a caspase-9/inhibitor complex (2000), FEBS Lett., 470, 249-256.
[Rodriguez 1999] Rodriguez, J.; Lazebnik, Y. Caspase-9 and APAF-1 form an active holoenzyme (1999), Genes Dev., 13, 3179-3184.
[Pan 1998] Pan, G.; O'Rourke, K.; Dixit, V.M. Caspase-9, Bcl-XL, and Apaf-1 form a ternary complex (1998), J. Biol. Chem., 273, 5841-5845.
[Garcia-Calvo 1998] Garcia-Calvo, M.; Peterson, E.P.; Leiting, B.; Ruel, R.; Nicholson, D.W.; Thornberry, N.A. Inhibition of human caspases by peptide-based and macromolecular inhibitors (1998), J. Biol. Chem., 273, 32608-32613.
[Garcia-Calvo 1999] Garcia-Calvo, M.; Peterson, E.P.; Rasper, D.M.; Vaillancourt, J.P.; Zamboni, R.; Nicholson, D.W.; Thornberry, N.A. Purification and catalytic properties of human caspase family members (1999), Cell Death Differ., 6, 362-369.
[Li 1997] Li, P.; Nijhawan, D.; Budihardjo, I.; Srinivasula, S.M.; Ahman, M.; Alnemric, E.S.; Wang, X. Cytochrome c and dATP-dependent formation of Apaf-1/caspase-9 complex initiates an apoptotic protease cascade (1997), Cell, 91, 479-489.
[Srinivasula 1998] Srinivasula, S.M.; Ahmad, M.; Fernandes-Alnemric, T.; Alnemri, E.S. Autoactivation of procaspase-9 by Apaf-1-mediated oligomerization (1998), Mol. Cell, 1, 949-957.
[Chang 2000] Chang, H.Y.; Yang, X. Proteases from cell suicide: functions and regulation of caspases (2000), Microbiol. Mol. Biol. Rev., 64, 821-846.
[Thornberry 1997] Thornberry, N.A.; Rano, T.A.; Peterson, E.P.; et al. A combinatorial approach defines specificities of members of the caspase family and granzyme B. Functional relationships established for key mediators of apoptosis (1997), J. Biol. Chem., 272, 17907-17911.
[Martelli 2004] Martelli, A.M.; Cappellini, A.; Tazzari, P.L.; Billi, A.M.; Tassi, C.; Ricci, F.; Fala, F.; Conte, R. Caspase-9 is the upstream caspase activated by 8-methoxypsoralen and ultraviolet-A radiation treatment of Jurkat T leukemia cells and normal T lymphocytes (2004), Haematologica, 89, 471-479.
[Kasili 2004] Kasili, P.M.; Song, J.M.; Vo-Dinh, T. Optical sensor for the detection of caspase-9 activity in a single cell (2004), J. Am. Chem. Soc., 126, 2799-2806.
[Oberholzer 2006] Oberholzer, C.; Tschoeke, S.K.; Moldawer, L.L.; Oberholzer, A. Local thymic caspase-9 inhibition improves survival during polymicrobial sepsis in mice (2006), J. Mol. Med., 84, 389-395.
[Yin 2006] Yin, Q.; Park, H.H.; Chung, J.Y.; Lin, S.C.; Lo, Y.C.; da Graca, L.S.; Jiang, X.; Wu, H. Caspase-9 holoenzyme is a specific and optimal procaspase-3 processing machine (2006), Mol. Cell, 22, 259-268.
[Pop 2006] Pop, C.; Timmer, J.; Sperandio, S.; Salvesen, G.S. The apoptosome activates caspase-9 by dimerization (2006), Mol. Cell, 22, 269-275.
[Yi 2006] Yi, X.; Wang, J.; Seol, D.W.; Dong, Z. Characterization of cell clones stably transfected with short form caspase-9: apoptotic resistance and Bcl-XL expression (2006), Mol. Cell. Biochem., 282, 1-12.
[Mishra 2004] Mishra, O.P.; Delivoria-Papadopoulos, M. ATP and cytochrome c-dependent inhibition of caspase-9 activity in the cerebral cortex of newborn piglets (2004), Neurosci. Lett., 364, 119-123.
[Mishra 2006] Mishra, O.P.; Delivoria-Papadopoulos, M. Effect of neuronal nitric oxide synthase inhibition on caspase-9 activity during hypoxia in the cerebral cortex of newborn piglets (2006), Neurosci. Lett., 401, 81-85.
[Sadhukhan 2006] Sadhukhan, R.; Leone, J.W.; Lull, J.; Wang, Z.; Kletzien, R.F.; Heinrikson, R.L.; Tomasselli, A.G. An efficient method to express and refold a truncated human procaspase-9: a caspase with activity toward Glu-X bonds (2006), Protein Expr. Purif., 46, 299-308.
[Furuta 2007] Furuta, K.; Nakayama, K.; Sugimoto, Y.; Ichikawa, A.; Tanaka, S. Activation of histidine decarboxylase through post-translational cleavage by caspase-9 in a mouse mastocytoma P-815 (2007), J. Biol. Chem., 282, 13438-13446.
[Yun 2007] Yun, C.Y.; Liu, S.; Lim, S.F.; Wang, T.; Chung, B.Y.; Jiat Teo, J.; Chuan, K.H.; Soon, A.S.; Goh, K.S.; Song, Z. Specific inhibition of caspase-8 and -9 in CHO cells enhances cell viability in batch and fed-batch cultures (2007), Metab. Eng., 9, 406-418.
[Eeva 2009] Eeva, J.; Nuutinen, U.; Ropponen, A.; Maettoe, M.; Eray, M.; Pellinen, R.; Wahlfors, J.; Pelkonen, J. The involvement of mitochondria and the caspase-9 activation pathway in rituximab-induced apoptosis in FL cells (2009), Apoptosis, 14, 687-698.
[Yan 2008] Yan, X.; Feng, C.; Chen, Q.; Li, W.; Wang, H.; Lv, L.; Smith, G.W.; Wang, J. Effects of sodium fluoride treatment in vitro on cell proliferation, apoptosis and caspase-3 and caspase-9 mRNA expression by neonatal rat osteoblasts (2008), Arch. Toxicol., 83, 451-458.
[Yi 2009] Yi, J.Y.; Hirabayashi, Y.; Choi, Y.K.; Kodama, Y.; Kanno, J.; Han, J.H.; Inoue, T.; Yoon, B.I. Benzene activates caspase-4 and -12 at the transcription level, without an association with apoptosis, in mouse bone marrow cells lacking the p53 gene (2009), Arch. Toxicol., 83, 795-803.
[Day 2008] Day, T.W.; Huang, S.; Safa, A.R. c-FLIP knockdown induces ligand-independent DR5-, FADD-, caspase-8-, and caspase-9-dependent apoptosis in breast cancer cells (2008), Biochem. Pharmacol., 76, 1694-1704.
[Kim 2009] Kim, S.J.; Shin, B.G.; Choi, I.Y.; Kim, D.H.; Kim, M.C.; Myung, N.Y.; Moon, P.D.; Lee, J.H.; An, H.J.; Kim, N.H.; Lee, J.Y.; So, H.S.; Park, R.K.; Jeong, H.J.; Um, J.Y.; Kim, H.M.; Hong, S.H. Hwanggunchungyitang prevents cadmium-induced ototoxicity through suppression of the activation of caspase-9 and extracellular signal-related kinase in auditory HEI-OC1 cells (2009), Biol. Pharm. Bull., 32, 213-219.
[Lee 2008] Lee, H.J.; Lee, H.J.; Lee, E.O.; Ko, S.G.; Bae, H.S.; Kim, C.H.; Ahn, K.S.; Lu, J.; Kim, S.H. Mitochondria-cytochrome C-caspase-9 cascade mediates isorhamnetin-induced apoptosis (2008), Cancer Lett., 270, 342-353.
[Yamakawa 2008] Yamakawa, N.; Takahashi, A.; Mori, E.; Imai, Y.; Furusawa, Y.; Ohnishi, K.; Kirita, T.; Ohnishi, T. High LET radiation enhances apoptosis in mutated p53 cancer cells through Caspase-9 activation (2008), Cancer Sci., 99, 1455-1460.
[Zuo 2009] Zuo, Y.; Xiang, B.; Yang, J.; Sun, X.; Wang, Y.; Cang, H.; Yi, J. Oxidative modification of caspase-9 facilitates its activation via disulfide-mediated interaction with APAF-1 (2009), Cell Res., 19, 449-457.
[Laguna 2008] Laguna, A.; Aranda, S.; Barallobre, M.J.; Barhoum, R.; Fernandez, E.; Fotaki, V.; Delabar, J.M.; de la Luna, S.; de la Villa, P.; Arbones, M.L. The protein kinase DYRK1A regulates caspase-9-mediated apoptosis during retina development (2008), Dev. Cell, 15, 841-853.
[Arnault 2008] Arnault, E.; Tosca, L.; Courtot, A.M.; Doussau, M.; Pesty, A.; Finaz, C.; Allemand, I.; Lefevre, B. Caspase-2(L), caspase-9, and caspase-3 during in vitro maturation and fragmentation of the mouse oocyte (2008), Dev. Dyn., 237, 3892-3903.
[Jen 2009] Jen, C.Y.; Lin, C.Y.; Leu, S.F.; Huang, B.M. Cordycepin induced MA-10 mouse Leydig tumor cell apoptosis through caspase-9 pathway (2009), Evid. Based. Complement Alternat. Med., 2009, 1-10.
[Seifert 2008] Seifert, A.; Allan, L.A.; Clarke, P.R. DYRK1A phosphorylates caspase 9 at an inhibitory site and is potently inhibited in human cells by harmine (2008), FEBS J., 275, 6268-6280.
[Yiang 2008] Yiang, G.T.; Yu, Y.L.; Hu, S.C.; Chen, M.H.; Wang, J.J.; Wei, C.W. PKC and MEK pathways inhibit caspase-9/-3-mediated cytotoxicity in differentiated cells (2008), FEBS Lett., 582, 881-885.
[Conte da Frota 2008] Conte da Frota, M.L.; Braganhol, E.; Delgado Canedo, A.; Klamt, F.; Apel, M.A.; Mothes, B.; Lerner, C.; Oliveira Battastini, A.M.; Henriques, A.T.; Fonseca Moreira, J.C. Extracts of marine sponge Polymastia janeirensis induce oxidative cell death through a caspase-9 apoptotic pathway in human U138MG glioma cell line (2008), Invest. New Drugs, 27, 440-446.
[McDonnell 2008] McDonnell, M.A.; Abedin, M.J.; Melendez, M.; Platikanova, T.N.; Ecklund, J.R.; Ahmed, K.; Kelekar, A. Phosphorylation of murine caspase-9 by the protein kinase casein kinase 2 regulates its cleavage by caspase-8 (2008), J. Biol. Chem., 283, 20149-20158.
[Murray 2008] Murray, T.V.; McMahon, J.M.; Howley, B.A.; Stanley, A.; Ritter, T.; Mohr, A.; Zwacka, R.; Fearnhead, H.O. A non-apoptotic role for caspase-9 in muscle differentiation (2008), J. Cell Sci., 121, 3786-3793.
[Yasuda 2009] Yasuda, Y.; Saito, M.; Yamamura, T.; Yaguchi, T.; Nishizaki, T. Extracellular adenosine induces apoptosis in Caco-2 human colonic cancer cells by activating caspase-9/-3 via A(2a) adenosine receptors (2009), J. Gastroenterol., 44, 56-65.
[Mondragon 2008] Mondragon, L.; Orzaez, M.; Sanclimens, G.; Moure, A.; Arminan, A.; Sepulveda, P.; Messeguer, A.; Vicent, M.J.; Perez-Paya, E. Modulation of cellular apoptosis with apoptotic protease-activating factor 1 (Apaf-1) inhibitors (2008), J. Med. Chem., 51, 521-529.
[Aprigliano 2008] Aprigliano, I.; Dudas, J.; Ramadori, G.; Saile, B. Atorvastatin induces apoptosis by a caspase-9-dependent pathway: an in vitro study on activated rat hepatic stellate cells (2008), Liver Int., 28, 546-557.
[Zhao 2009] Zhao, J.F.; Sun, A.H.; Ruan, P.; Zhao, X.H.; Lu, M.Q.; Yan, J. Vibrio vulnificus cytolysin induces apoptosis in HUVEC, SGC-7901 and SMMC-7721 cells via caspase-9/3-dependent pathway (2009), Microb. Pathog., 46, 194-200.
[Mukherjee 2009] Mukherjee, J.J.; Gupta, S.K.; Kumar, S. Inhibition of benzopyrene-diol-epoxide (BPDE)-induced bax and caspase-9 by cadmium: role of mitogen activated protein kinase (2009), Mutat. Res., 661, 41-46.
[Jeong 2011] Jeong, H.S.; Choi, H.Y.; Lee, E.R.; Kim, J.H.; Jeon, K.; Lee, H.J.; Cho, S.G. Involvement of caspase-9 in autophagy-mediated cell survival pathway (2011), Biochim. Biophys. Acta, 1813, 80-90.
[Wu 2011] Wu, Y.; Wang, D.; Wang, X.; Wang, Y.; Ren, F.; Chang, D.; Chang, Z.; Jia, B. Caspase 3 is activated through caspase 8 instead of caspase 9 during H2O2-induced apoptosis in HeLa cells (2011), Cell. Physiol. Biochem., 27, 539-546.
[Mu 2010] Mu, Y.; Xiao, X.; Zhang, J.; Ao, J.; Chen, X. Molecular cloning and functional characterization of caspase 9 in large yellow croaker (Pseudosciaena crocea) (2010), Dev. Comp. Immunol., 34, 300-307.
[Li 2011] Li, T.; Cui, Z.B.; Ke, X.X.; Tan, J.; Li, F.F.; Li, T.; Wang, X.W.; Cui, H.J. Essential role for p53 and caspase-9 in DNA damaging drug-induced apoptosis in neuroblastoma IMR32 cells (2011), DNA Cell Biol., 30, 1045-1050.
[Bourguet 2014] Bourguet, C.B.; Boulay, P.L.; Claing, A.; Lubell, W.D. Design and synthesis of novel azapeptide activators of apoptosis mediated by caspase-9 in cancer cells (2014), Bioorg. Med. Chem. Lett., 24, 3361-3365.
[Huber 2012a] Huber, K.L.; Ghosh, S.; Hardy, J.A. Inhibition of caspase-9 by stabilized peptides targeting the dimerization interface (2012), Biopolymers, 98, 451-465.
[Brentnall 2013] Brentnall, M.; Rodriguez-Menocal, L.; De Guevara, R.L.; Cepero, E.; Boise, L.H. Caspase-9, caspase-3 and caspase-7 have distinct roles during intrinsic apoptosis (2013), BMC Cell Biol., 14, 32.
[Wuerstle 2012] Wuerstle, M.L.; Laussmann, M.A.; Rehm, M. The central role of initiator caspase-9 in apoptosis signal transduction and the regulation of its activation and activity on the apoptosome (2012), Exp. Cell Res., 318, 1213-1220.
[Blanch 2014] Blanch, R.J.; Ahmed, Z.; Thompson, A.R.; Akpan, N.; Snead, D.R.; Berry, M.; Troy, C.M.; Scott, R.A.; Logan, A. Caspase-9 mediates photoreceptor death after blunt ocular trauma (2014), Invest. Ophthalmol. Vis. Sci., 55, 6350-6357.
[Huber 2012b] Huber, K.L.; Hardy, J.A. Mechanism of zinc-mediated inhibition of caspase-9 (2012), Protein Sci., 21, 1056-1065.